MNXR143998: reaction in the MetaNetX namespace

Reaction: UDP + Glc-GalNAc-P-Gro-P-ManNAc-GlcNAc-PP-undecaprenol + H(+) = UDP-alpha-D-glucose + GalNAc-P-Gro-P-ManNAc-GlcNAc-PP-undecaprenol
Mass and charge balanced.
EC numbers: 2.4.1

The same reaction in each source database:
- MetaCyc RXN-18058: UDP-alpha-D-glucose + GalNAc-P-Gro-P-ManNAc-GlcNAc-PP-undecaprenol => Glc-GalNAc-P-Gro-P-ManNAc-GlcNAc-PP-undecaprenol + UDP + H+
- ModelSEED rxn43459: UDP-glucose + (1-O-phosphoryl-N-acetyl-beta-D-galactosaminyl)-sn-glycerophospho-4-O-N-acetyl-beta-D-mannosaminyl-(1->4)-N-acetyl-alpha-D-glucosaminyl-diphospho-ditrans,octacis-undecaprenol = UDP + Glc-GalNAc-P-Gro-P-ManNAc-GlcNAc-PP-undecaprenol
